Organism: Escherichia coli K-12 MG1655
Source: ECMDB

## Proteins
Carbamoyl-phosphate synthase large chain (carB, b0033, P00968); Carbamoyl-phosphate synthase small chain (carA, b0032, P0A6F1); DNA-directed RNA polymerase subunit alpha (rpoA, b3295, P0A7Z4); DNA-directed RNA polymerase subunit beta (rpoB, b3987, P0A8V2); DNA-directed RNA polymerase subunit beta' (rpoC, b3988, P0A8T7)

Pathway: Operon: Carbamoyl-phosphate synthetase (PW001874)